CCDC150 (Homo sapiens): relations recorded in Comparative Toxicogenomics Database
Gene-to-gene relations here were derived automatically, often by joining two papers through a shared chemical. They need not mean that one gene acts on the other.

CCDC150 has its expression controlled by PPARA [PMID 19710929].
CCDC150 is affected by Arsenic [PMID 21291286]; Arsenic Trioxide [PMID 21461292]; all-trans-retinoic acid [PMID 33167477]; benzo[a]pyrene [PMID 27901495]; cyclosporin A [PMID 20106945, 27989131]; dicrotophos [PMID 28302478]; gold molecular entity [PMID 34973136]; hydrogen peroxide [PMID 20044591]; methyl methanesulfonate [PMID 23649840]; paracetamol [PMID 22230336, 26690555, 29067470, 33387578]; perfluorooctanoic acid [PMID 36326898]; pirinixic acid [PMID 19710929]; silicon dioxide [PMID 25895662, 34973136]; sunitinib [PMID 31533062]; titanium dioxide [PMID 34973136]; valproic acid [PMID 17963808, 25979313, 29154799]; vorinostat [PMID 27188386].